# (13E)-labda-7,13-dien-15-ol synthase
EC 3.1.7.10
Class: Hydrolases > Acting on ester bonds > Diphosphoric-monoester hydrolases
Systematic name: geranylgeranyl-diphosphate diphosphohydrolase [(13E)-labda-7,13-dien-15-ol-forming]
Also called: labda-7,13E-dien-15-ol synthase

## Reaction
geranylgeranyl diphosphate + H2O = (13E)-labda-7,13-dien-15-ol + diphosphate

## Reactions in KEGG
Geranylgeranyl diphosphate + H2O <=> (13E)-Labda-7,13-dien-15-ol + Diphosphate (R09874)

## Substrates
geranylgeranyl diphosphate; H2O

## Products
(13E)-labda-7,13-dien-15-ol; diphosphate

## Pathways
Diterpenoid biosynthesis (map00904)
Biosynthesis of secondary metabolites (map01110)

## Comment
The enzyme from the lycophyte Selaginella moellendorffii is bifunctional, initially forming (13E)-labda-7,13-dien-15-yl diphosphate, which is hydrolysed to the alcohol.

## Orthologs
(13E)-labda-7,13-dien-15-ol synthase (K16086)

## History
EC 3.1.7.10 created 2012

## References
Mafu S et al. A novel labda-7,13e-dien-15-ol-producing bifunctional diterpene synthase from Selaginella moellendorffii. Chembiochem 12:1984-7 (2011) PMID:21751328
